SAM regulon
Gloeobacter violaceus PCC 7421, RegPrecise 3

Biological process: Methionine biosynthesis
Effector: S-adenosylmethionine
Regulator family: RF00162
Regulog: SAM - Cyanobacteria
Regulator type: RNA regulatory element
Size: 1 genes in 1 operons
Method: comparative genomics reconstruction; positions are relative to the first gene's start codon

Regulated operons:
- metK. Element: TGACTTATCCAGAGC... at -183 (score 78.5). Genes: metK (gll2577): S-adenosylmethionine synthetase (EC 2.5.1.6).
